terazosin
Type: chemical
Organism: Homo sapiens
Identifier: CHEBI:9445

Targets:
terazosin (chemical) down-regulates the activity of ADRA1A by chemical inhibition. PMID 9379432
terazosin (chemical) down-regulates the activity of ADRA1B by chemical inhibition. PMID 9379432
terazosin (chemical) down-regulates the activity of ADRA1D by chemical inhibition. PMID 9379432